Reaction: (1S)-Hydroxy-(2S)-glutathionyl-1,2-dihydronaphthalene <-> (1S)-Hydroxy-(2S)-N-acetyl-L-cysteinyl-1,2-dihydronaphthalene (SABIO-RK)
Pathways: Metabolism of xenobiotics by cytochrome P450
KEGG Reaction: R07008